Organism: Xylella fastidiosa (strain M23)

Sub-pathway: dUMP from dCTP (dUTP route)
Step 1 of 2: dCTP deaminase, gene dcd (XfasM23_2000), UniProt B2I9E4, EC 3.5.4.13
  dCTP + H2O + H(+) = dUTP + NH4(+) [RHEA:22680]
  Function: Catalyzes the deamination of dCTP to dUTP.
  Evidence for the pathway: by sequence model
Step 2 of 2: Deoxyuridine 5'-triphosphate nucleotidohydrolase, gene dut (XfasM23_0112), UniProt B2I6M7, EC 3.6.1.23
  dUTP + H2O = dUMP + diphosphate + H(+) [RHEA:10248]
  Cofactors: Mg(2+)
  Evidence for the pathway: by sequence model

Pathway: dUMP biosynthesis (pyrimidine metabolism) in Xylella fastidiosa (strain M23).
